Organism: Enterobacter agglomerans (Erwinia herbicola) (Pantoea agglomerans)

Sub-pathway: phenylpyruvate from prephenate
Step 1 of 1: Bifunctional chorismate mutase/prephenate dehydratase, gene pheA, UniProt Q02286, EC 5.4.99.5, 4.2.1.51
  chorismate = prephenate [RHEA:13897]
  prephenate + H(+) = 3-phenylpyruvate + CO2 + H2O [RHEA:21648]
  Location: Cytoplasm
  Function: Catalyzes the Claisen rearrangement of chorismate to prephenate and the decarboxylation/dehydration of prephenate to phenylpyruvate.
  Evidence for the pathway: by similarity

Pathway: L-phenylalanine biosynthesis (amino-acid biosynthesis) in Enterobacter agglomerans (Erwinia herbicola) (Pantoea agglomerans).
